saprisartan potassium
organism not stated, Comparative Toxicogenomics Database, MeSH C089586

Interactions in context:
- saprisartan potassium binds to and results in decreased activity of AGTR1A protein (PMID 9863652)
